A KEGG ortholog group

Pathways
- Nonribosomal peptide structures (map01054)

Functional classification
- KEGG Orthology (KO) > Brite Hierarchies > Protein families: metabolism > Polyketide biosynthesis proteins
- Polyketide biosynthesis proteins > Nonribosomal peptide synthetase (NRPS) > Linear NRPS > Pristinamycin I synthetase

This ortholog is pristinamycin I synthetase 1.
KEGG ortholog K16116
Symbol: snbA

References
- Thibaut D et al. Purification of peptide synthetases involved in pristinamycin I biosynthesis. J Bacteriol 179:697-704 (1997) PMID:9006023
- de Crecy-Lagard V et al. Pristinamycin I biosynthesis in Streptomyces pristinaespiralis: molecular characterization of the first two structural peptide synthetase genes. J Bacteriol 179:705-13 (1997) PMID:9006024
